Pathway figure: Pathway level display of genes involved in sucrose and starch metabolism, produced with MapMan
Paper: Proteomic and Transcriptomic Analyses Indicate Metabolic Changes and Reduced Defense Responses in Mycorrhizal Roots of Oeceoclades maculata (Orchidaceae) Collected in Nature. Rafael B. S. Valadares, et al. J Fungi (Basel). 2020 Sep;6(3):148. PMC7558880, F5

Caption: Pathway level display of genes involved in sucrose and starch metabolism, produced with MapMan []. Changes of transcripts levels in Myc and Non-Myc Oeceoclades maculata roots are indicated in the squares. Blue squares represent genes up-regulated, whereas red squares represent genes down-regulated in Myc roots, as compared with Non-Myc roots. Grey dots represent genes that were not mapped in the current dataset. A reference scale is on the left.
